TDG: pathway-derived functional interactions
Reactome functional interaction network. Organism: Homo sapiens.

- TDG is acted on by [catalysis, shared input] SUMO1, SUMO2, SUMO3, UBE2I.
- TDG is acted on by [expression control] MAX.
- TDG is functionally linked, without direction, to [shared input] APEX1.